Reaction: UDP + H(+) + sucrose 6(F)-phosphate = UDP-alpha-D-glucose + keto-D-fructose 6-phosphate
Mass and charge balanced.

The same reaction in each source database:
- SABIO-RK: UDP-D-glucose + D-Fructose 6-phosphate = UDP + Sucrose 6-phosphate
- VMH: D-Fructose 6-phosphate + UDPglucose => h + UDP + Sucrose 6-phosphate

Names: sucrose-phosphate synthase
EC numbers: 2.4.1.14 (sucrose-phosphate synthase)
Source identifiers: SABIO-RK 8678, VMH UDPGGT
MetaNetX MNXR144476
